Possible Homo sapiens genes, matched automatically to the figure's text: BCL2, XIAP, BAX

Caption: In vitro mechanistic model of M. bovis XJ01-induced apoptosis via the Gadd45/XIAP-Bax/Bcl-2 axis in BoMac cells. This integrative schematic, based on findings from our cell culture model, delineates the apoptotic pathway initiated by M. bovis XJ01 infection: Upon invading host cells, the pathogen activates cellular stress signaling, which concurrently upregulates pro-apoptotic Gadd45 expression and suppresses anti-apoptotic XIAP expression. This transcriptional reprogramming promotes the activation of pro-apoptotic effector Bax while inhibiting anti-apoptotic regulator Bcl-2, thereby disrupting the Bcl-2/Bax stoichiometric equilibrium. The resultant mitochondrial outer membrane permeabilization (MOMP) triggers the caspase cascade, ultimately executing apoptosis to facilitate intracellular pathogen clearance. (The proposed model requires further validation in vivo.) (Mechanistic diagram created with FigDraw 2.0). In the diagram, red downward arrows indicate inhibition (suppression of protein expression), and green upward arrows indicate promotion (activation or enhancement of protein expression)
Paper: Mycoplasma bovis Infection Induces Apoptosis Through Gadd45/XIAP in Bovine Macrophages. Ruirui Li, et al. Microorganisms. 2025 Sep;13(9). PMC12472996, F7
Pathway figure: In vitro mechanistic model of M
